Automatic matches of the figure's words to Homo sapiens gene names (unchecked): USP39, USP20, USP13, USP35, USP29, USP37, MST1, SAV1, USP3, LATS2, LATS1, OTUD5, USP12, OTUB1, USP9X, OTUD7B, USP49, PSMA1

Caption: (A) Role of deubiquitinating enzymes on the cell cycle in GC. (B) The function of deubiquitinating enzymes in facilitating the EMT in GC. (C) The role of DUBs in the Hippo signaling pathway in GC
Paper: Dysregulation of deubiquitinases in gastric cancer progression. Zifan Xu, et al. Front Oncol. 2024;14(NA). PMC11598704, F3
Pathway figure: Role of deubiquitinating enzymes on the cell cycle in GC
